# SERPINA10
Organism: Homo sapiens
Identifier: Q9UK55
Protein name: Protein Z-dependent protease inhibitor

Regulation collected from pathway and interaction resources:
- FOXM1 (Forkhead box protein M1) induces transcription of SERPINA10 [ExTRI, GEREDB, NTNU.Curated; PMID 17526725]
- Binding partners, no direction known: F10 [HINT, HPRD; PMID 10460162, 9689066]; PROZ [HINT, IntAct; PMID 19528533, 20427285]

Intercellular roles and location: ecm, ecm regulator, extracellular, intracellular, secreted, transmembrane, transmembrane predicted